Curated chemical-gene interactions, Comparative Toxicogenomics Database
Organism: Cricetinae

The compound results in increased phosphorylation of protein:
- AKT1 (PMID 16731823)

The compound results in increased expression of mRNA:
- DDIT3 (PMID 19013231)

Interactions in context:
- Acetylcysteine inhibits the reaction [the compound results in increased phosphorylation of AKT1 protein] (PMID 16731823)

Compound: Mercuric Chloride (MeSH D008627)
